chlorophenol-4-monooxygenase
KEGG ortholog K15246
Symbol: tftD
EC: 1.14.14.173, 1.14.14.-

Reactions catalysed:
  2,5-Dichlorohydroquinone + FADH2 + Oxygen <=> 5-Chloro-2-hydroxy-p-benzoquinone + FAD + H2O + Cl- (R05446)
  2,4,5-Trichlorophenol + FADH2 + Oxygen <=> 2,5-Dichloro-p-benzoquinone + FAD + H2O + Cl- (R05447)
  2,4,6-Trichlorophenol + FADH2 + Oxygen <=> 2,6-Dichloro-p-benzoquinone + FAD + H2O + Cl- (R05449)

Pathways:
  Chlorocyclohexane and chlorobenzene degradation (map00361)
  Metabolic pathways (map01100)
  Microbial metabolism in diverse environments (map01120)

Functional classification:
  Enzymes > 1. Oxidoreductases > 1.14  Acting on paired donors, with incorporation or reduction of molecular oxygen > 1.14.14  With reduced flavin or flavoprotein as one donor, and incorporation of one atom of oxygen into the other donor > 1.14.14.173  2,4,6-trichlorophenol monooxygenase

Cross-references:
  GO: 0018642

References:
  Hubner A et al. Genes for 2,4,5-trichlorophenoxyacetic acid metabolism in Burkholderia cepacia AC1100: characterization of the tftC and tftD genes and locations of the tft operons on multiple replicons. Appl Environ Microbiol 64:2086-93 (1998) PMID:9603818
  Webb BN et al. Characterization of chlorophenol 4-monooxygenase (TftD) and NADH:FAD oxidoreductase (TftC) of Burkholderia cepacia AC1100. J Biol Chem 285:2014-27 (2010) doi:10.1074/jbc.M109.056135
